Reaction: Cis-dodec-5-enoyl-[acyl-carrier protein] (n-C12:1) + NADP(+) = Trans-3-cis-5-dodecenoyl-[acyl-carrier protein] + NADPH
Not balanced or not checked.
Compounds:
- Cis-dodec-5-enoyl-[acyl-carrier protein] (n-C12:1) (MNXM163784; biggM:cddec5eACP), C23H41N2O8PS*, charge -1, SMILES [*]OP(=O)([O-])OCC(C)(C)C(O)C(=O)NCCC(=O)NCCSC(=O)CCCC=CCCCCCC
- NADP(+) (MNXM5; chebi:58349), C21H25N7O17P3, charge -3, SMILES NC(=O)C1=CC=C[N+]([C@@H]2O[C@H](COP(=O)([O-])OP(=O)([O-])OC[C@H]3O[C@@H](N4C=NC5=C4N=CN=C5N)[C@H](OP(=O)([O-])[O-])[C@@H]3O)[C@@H](O)[C@H]2O)=C1
- Trans-3-cis-5-dodecenoyl-[acyl-carrier protein] (MNXM5959; biggM:t3c5ddeceACP), C23H39N2O8PS*, charge -1, SMILES [*]OP(=O)([O-])OCC(C)(C)C(O)C(=O)NCCC(=O)NCCSC(=O)CC=C/C=C/CCCCCC
- NADPH (MNXM738702; chebi:57783), C21H26N7O17P3, charge -4, SMILES NC(=O)C1=CN([C@@H]2O[C@H](COP(=O)([O-])OP(=O)([O-])OC[C@H]3O[C@@H](N4C=NC5=C4N=CN=C5N)[C@H](OP(=O)([O-])[O-])[C@@H]3O)[C@@H](O)[C@H]2O)C=CC1

The same reaction in each source database:
- BiGG: Cis-dodec-5-enoyl-[acyl-carrier protein] (n-C12:1) + Nicotinamide adenine dinucleotide phosphate = H+ + Nicotinamide adenine dinucleotide phosphate - reduced + Trans-3-cis-5-dodecenoyl-[acyl-carrier protein]

Names: Enoyl-[acyl-carrier-protein] reductase (NADPH) (n-C12:1); enoyl-[acyl-carrier-protein] reductase (NADPH, Si-specific)
EC numbers: 1.3.1.10 (enoyl-[acyl-carrier-protein] reductase (NADPH, Si-specific))
Source identifiers: BiGG EAR121y
MetaNetX MNXR97850
